# ADRA1D-C1QBP complex

Organism: Homo sapiens
Source: CORUM
Cell line: HEK293 cells
Purification: coimmunoprecipitation
Reference: PMID 14626446

The study suggest that gC1qR (C1QBP) interacts specifically with alpha1B- and alpha1D-, but not alpha1A-adrenergic receptors, and this interaction depends on the presence of an intact C-tail (PMID: 14626446).

Subunits (2):
- C1QBP (complement C1q binding protein): Complement component 1 Q subcomponent-binding protein, mitochondrial
- ADRA1D (adrenoceptor alpha 1D): Alpha-1D adrenergic receptor

Functions: G protein-coupled receptor signaling pathway; adrenergic receptor signaling pathway
